source (SBML model, repository sybila/biodivine-boolean-models) (part 1 of 2)

Organism: Homo sapiens


Species
- Fibrillincomp_complex: symbol csa17; levels 0-1
- Nuclear Pore comp_complex: symbol csa21; levels 0-1
- MIBcomp_complex: symbol csa50; levels 0-1
- COPS_complex_nucleus: symbol csa41; levels 0-1
- lipidcomp_complex: symbol csa74; levels 0-1
- SAdComp_complex: symbol csa53; levels 0-1
- Nuclear Pore_complex: symbol csa10; levels 0-1
- EXOCcomp_complex: symbol csa105; levels 0-1
- gtf2f2comp_complex: symbol csa16; levels 0-1
- EDN1-homo_complex_cell: symbol csa45; levels 0-1
- mibcomp_complex: symbol csa28; levels 0-1
- EDN1-homo_complex_human host: symbol csa38; levels 0-1
- znfcomp_complex: symbol csa27; levels 0-1
- Nsp7812_complex_cell: symbol csa63; levels 0-1
- Nsp7812_complex_cell: symbol csa64; levels 0-1
- nup1_complex: symbol csa30; levels 0-1
- nup2_complex: symbol csa31; levels 0-1
- EDN1-homo_complex_nucleus: symbol csa37; levels 0-1
- NEKs_complex: symbol csa34; levels 0-1
- gtfrnapoly_complex: symbol csa13; levels 0-1
- EDN1-homo_complex_endoplasmic reticulum: symbol csa44; levels 0-1
- EDN1-homo_complex_nucleus: symbol csa36; levels 0-1
- eifcomp_complex: symbol csa25; levels 0-1
- COPS_complex_nucleus: symbol csa40; levels 0-1
- EDN1-homo_complex_nucleus: symbol csa42; levels 0-1
- EDN1-homo_complex_nucleus: symbol csa43; levels 0-1
- EDN1-homo_complex_endoplasmic reticulum: symbol csa39; levels 0-1
- TAT-HIV_complex: symbol csa33; levels 0-1
- dcafcomp_complex: symbol csa26; levels 0-1
- SPARTcomp_complex: symbol csa46; levels 0-1
- pathogen_complex: symbol csa85; levels 0-1
- HCTcomp_complex: symbol csa79; levels 0-1
- FOCADcomp_complex: symbol csa104; levels 0-1
- spartcomp_complex: symbol csa24; levels 0-1
- RNArecognition_complex: symbol csa84; levels 0-1
- mat2bcomp_complex: symbol csa15; levels 0-1
- SAdComp2_complex: symbol csa55; levels 0-1
- PTGScomp_complex: symbol csa54; levels 0-1
- RHOA7comp_complex: symbol csa100; levels 0-1
- MAT_complex: symbol csa47; levels 0-1
- NEC1_complex: symbol csa49; levels 0-1
- AIFMFlaComp_complex: symbol csa58; levels 0-1
- EDNRASitaComp_complex: symbol csa59; levels 0-1
- EDNRAmbComp_complex: symbol csa60; levels 0-1
- EDNRAcetComp_complex: symbol csa62; levels 0-1
- EDNRMacComp_complex: symbol csa61; levels 0-1
- SPcomp_complex: symbol csa109; levels 0-1
- MYCBPcomp_complex: symbol csa73; levels 0-1
- SBNOcomp_complex: symbol csa65; levels 0-1
- s389_complex: symbol csa66; levels 0-1
- ADPcomp_complex: symbol csa67; levels 0-1
- dcafznf_complex: symbol csa29; levels 0-1
- RBMcomp_complex: symbol csa70; levels 0-1
- ZNFcomp_complex: symbol csa68; levels 0-1
- LARPcomp_complex: symbol csa71; levels 0-1
- SRP54comp_complex: symbol csa117; levels 0-1
- ZC3H7Acomp_complex: symbol csa72; levels 0-1
- NECINsComp_complex: symbol csa56; levels 0-1
- SCARB1_complex: symbol csa75; levels 0-1
- CA12comp_complex: symbol csa76; levels 0-1
- ZonisamideComp_complex: symbol csa77; levels 0-1
- EAcomp_complex: symbol csa78; levels 0-1
- HFTcomp_complex: symbol csa80; levels 0-1
- BZcomp_complex: symbol csa81; levels 0-1
- AP2A2comp_complex: symbol csa122; levels 0-1
- Fibrillin_complex_human host: symbol csa51; levels 0-1
- RofecoxibComp_complex: symbol csa52; levels 0-1
- NspComp_complex: symbol csa12; levels 0-1
- NECENVComp_complex: symbol csa57; levels 0-1
- NADHcomp_complex: symbol csa87; levels 0-1
- CYB5R3comp_complex: symbol csa86; levels 0-1
- FADcomp_complex: symbol csa88; levels 0-1
- COMT_complex: symbol csa91; levels 0-1
- GDPcomp_complex: symbol csa90; levels 0-1
- RALAcomp_complex: symbol csa89; levels 0-1
- TCcomp_complex: symbol csa92; levels 0-1
- NCcomp_complex: symbol csa93; levels 0-1
- DCcomp_complex: symbol csa94; levels 0-1
- ACcomp_complex: symbol csa95; levels 0-1
- DNCcomp_complex: symbol csa96; levels 0-1
- MCcomp_complex: symbol csa97; levels 0-1
- RAB7comp_complex: symbol csa98; levels 0-1
- RGcomp_complex_cell: symbol csa99; levels 0-1
- SScomp_complex: symbol csa128; levels 0-1
- RGcomp_complex_cell: symbol csa101; levels 0-1
- nek9comp_complex: symbol csa18; levels 0-1
- MPHOSPHcomp_complex: symbol csa102; levels 0-1
- ACSLcomp_complex: symbol csa82; levels 0-1
- IMercomp_complex: symbol csa125; levels 0-1
- MRPScomp_complex: symbol csa106; levels 0-1
- IRcomp_complex: symbol csa126; levels 0-1
- LOXcomp_complex: symbol csa48; levels 0-1
- SEPSECScomp_complex: symbol csa108; levels 0-1
- NOL10comp_complex: symbol csa110; levels 0-1
- SRP72comp_complex: symbol csa111; levels 0-1
- NLcomp_complex: symbol csa113; levels 0-1
- SIRT5comp_complex: symbol csa127; levels 0-1
- AATFcomp_complex: symbol csa107; levels 0-1
- INPDH2comp_complex: symbol csa123; levels 0-1
- DDX10comp_complex: symbol csa116; levels 0-1
- TCFcomp_complex: symbol csa69; levels 0-1
- Fibrillin_complex_human host: symbol csa8; levels 0-1; fixed
- ERGIC1comp_complex: symbol csa119; levels 0-1
- GFERcomp_complex: symbol csa120; levels 0-1
- FGCOMP_complex: symbol csa121; levels 0-1
- AP2M1comp_complex: symbol csa118; levels 0-1
- IMcomp_complex: symbol csa124; levels 0-1
- NGDNcomp_complex: symbol csa114; levels 0-1
- CCDCcomp_complex: symbol csa103; levels 0-1
- MEPCEcomp_complex: symbol csa115; levels 0-1
- homodimer_complex: symbol csa83; levels 0-1
- NARS2comp_complex: symbol csa112; levels 0-1
- ZNF250comp_complex: symbol csa129; levels 0-1
- PEG10comp_complex: symbol csa130; levels 0-1
- Nsp9_cell: symbol a7c94; levels 0-1; fixed; UniProt P0DTD1 rep
- MAT2B: symbol sa962; levels 0-1; fixed; UniProt Q9NZL9 MAT2B
- ZNF503: symbol sa964; levels 0-1; fixed; UniProt Q96F45 ZNF503
- SPART: symbol sa970; levels 0-1; fixed; UniProt Q8N0X7 SPART
- MIB1: symbol sa977; levels 0-1; fixed; UniProt Q86YT6 MIB1
- NEK9: symbol sa979; levels 0-1; fixed; UniProt Q8TD19 NEK9
- GTF2F2: symbol sa981; levels 0-1; fixed; UniProt P13984 GTF2F2
- DCAF7: symbol sa983; levels 0-1; fixed; UniProt P61962 DCAF7
- EIF4H: symbol sa985; levels 0-1; fixed; UniProt Q15056 EIF4H
- POLR2A: symbol sa1000; levels 0-1; fixed; UniProt P30876 POLR2B
- EDN1: symbol sa1003; levels 0-1; UniProt P05305 EDN1
- EDN1_rna: symbol sa1006; levels 0-1; GeneID 1906
- NUP62: symbol sa1042; levels 0-1; fixed; UniProt P37198 NUP62
- NUP54: symbol sa1043; levels 0-1; fixed; UniProt Q7Z3B4 NUP54
- NUP58: symbol sa1044; levels 0-1; fixed; UniProt Q9BVL2 NUP58
- NUP214: symbol sa1045; levels 0-1; fixed; UniProt P35658 NUP214
- NUP88: symbol sa1046; levels 0-1; fixed; UniProt Q99567 NUP88
- POLR2B: symbol sa1055; levels 0-1; fixed; UniProt P30876 POLR2B
- POLR2E: symbol sa1056; levels 0-1; fixed; UniProt P19388 POLR2E
- POLR2G: symbol sa1057; levels 0-1; fixed; UniProt P62487 POLR2G
- GTF2B: symbol sa1058; levels 0-1; fixed; UniProt Q00403 GTF2B
- TAT: symbol sa1063; levels 0-1; fixed; UniProt A6MI22
- NEK6: symbol sa1066; levels 0-1; fixed; UniProt Q9HC98 NEK6
- NEK7: symbol sa1067; levels 0-1; fixed; UniProt Q8TDX7 NEK7
- AIFM1: symbol sa1071; levels 0-1; fixed; UniProt O95831 AIFM1
- BAG6: symbol sa1077; levels 0-1; fixed; UniProt P46379 BAG6
- Vpr: symbol sa1085; levels 0-1; fixed; UniProt I2A5W5
- COPS6: symbol sa1086; levels 0-1; fixed; UniProt Q7L5N1 COPS6
- COPS5: symbol sa1087; levels 0-1; fixed; UniProt Q92905 COPS5
- COPS7A: symbol sa1088; levels 0-1; fixed; UniProt Q9UBW8 COPS7A
- COPS4: symbol sa1089; levels 0-1; fixed; UniProt Q9UBW8 COPS7A
- COPS2: symbol sa1090; levels 0-1; fixed; UniProt P61201 COPS2
- COPS8: symbol sa1091; levels 0-1; fixed; UniProt Q99627 COPS8
- UBQLN4: symbol sa1108; levels 0-1; fixed; UniProt Q9NRR5 UBQLN4
- EDNRA: symbol sa1116; levels 0-1; fixed; UniProt P25101 EDNRA
- Nsp8: symbol sa997; levels 0-1; fixed; UniProt P0DTD1 rep
- MAT2A: symbol sa1122; levels 0-1; fixed; UniProt P31153 MAT2A
- MAT1A: symbol sa1123; levels 0-1; fixed; UniProt Q00266 MAT1A
- LOXL1: symbol sa1127; levels 0-1; fixed; UniProt Q08397 LOXL1
- PCSK1: symbol sa1132; levels 0-1; fixed
- DLL1: symbol sa1135; levels 0-1; fixed; UniProt O00548 DLL1
- FBLN5: symbol sa1138; levels 0-1; fixed
- ELN: symbol sa1139; levels 0-1; fixed; UniProt P15502 ELN
- Rofecoxib_drug: symbol sa1143; levels 0-1; fixed; PubChem 5090
- S-Adenosylmethionine_drug: symbol sa1146; levels 0-1; fixed; PubChem 34755
- PTGS2: symbol sa1153; levels 0-1; fixed
- Insulin: symbol sa1160; levels 0-1; fixed; UniProt P01308 INS
- ENV: symbol sa1163; levels 0-1; fixed; UniProt A0A517FIL8
- Flavin adenine dinucleotide_drug: symbol sa1166; levels 0-1; fixed; PubChem 643975
- Sitaxentan_drug: symbol sa1169; levels 0-1; fixed; PubChem 643975
- Ambrisentan_drug: symbol sa1172; levels 0-1; fixed; PubChem 6918493
- Macitentan_drug: symbol sa1177; levels 0-1; fixed; PubChem 16004692
- Acetylsalicylic acid_drug: symbol sa1180; levels 0-1; fixed; PubChem 2244
- Nsp7: symbol sa1183; levels 0-1; fixed; UniProt P0DTD1 rep
- Nsp12: symbol sa1184; levels 0-1; fixed; UniProt P0DTD1 rep
- remdesivir _drug: symbol sa1188; levels 0-1; fixed; PubChem 121304016
- RdRpassembled_rna: symbol sa1189; levels 0-1; fixed; GeneID 8673700
- virus_replication_phenotype: symbol sa1194; levels 0-1
- SBNO1: symbol sa1195; levels 0-1; fixed; UniProt A3KN83 SBNO1
- BCKDK: symbol sa1198; levels 0-1; fixed; UniProt O14874 BCKDK
- ADP_simple_molecule: symbol sa1201; levels 0-1; fixed; PubChem 6022
- ZNF318: symbol sa1204; levels 0-1; fixed; UniProt Q5VUA4 ZNF318
- TCF12: symbol sa1207; levels 0-1; fixed; UniProt Q99081 TCF12
- RBM41: symbol sa1210; levels 0-1; fixed; UniProt Q96IZ5 RBM41
- LARP4B : symbol sa1213; levels 0-1; fixed; UniProt Q92615 LARP4B
- ZC3H7A : symbol sa1216; levels 0-1; fixed; UniProt Q8IWR0 ZC3H7A
- MYCBP2: symbol sa1219; levels 0-1; fixed; UniProt O75592 MYCBP2
- Phosphatidyl serine_simple_molecule: symbol sa1222; levels 0-1; fixed; PubChem 6323481
- SCARB1: symbol sa1225; levels 0-1; fixed; UniProt Q8WTV0 SCARB1
- CA12: symbol sa1228; levels 0-1; fixed; UniProt O43570 CA12
- Zonisamide_drug: symbol sa1231; levels 0-1; fixed
- Ellagic Acid_drug: symbol sa1234; levels 0-1; fixed; PubChem 5281855
- Hydrochlorothiazide_drug: symbol sa1237; levels 0-1; fixed; PubChem 3639
- Hydroflumethiazide_drug: symbol sa1241; levels 0-1; fixed; PubChem 70876165
- Benzthiazide_drug: symbol sa1244; levels 0-1; fixed; PubChem 2343
- ACSL3: symbol sa1247; levels 0-1; fixed
- ssRNAoligo_rna: symbol sa1253; levels 0-1; fixed
- Nsp10_cell: symbol sa1257; levels 0-1; fixed; UniProt P0DTD1 rep
- CYB5R3: symbol sa1260; levels 0-1; fixed; UniProt P00387 CYB5R3
- NADH_simple_molecule: symbol sa1264; levels 0-1; fixed; PubChem 439153
- FAD_simple_molecule: symbol sa1269; levels 0-1; fixed; PubChem 643975
- RALA: symbol sa1270; levels 0-1; fixed; UniProt P11233 RALA
- GDP_simple_molecule: symbol sa1274; levels 0-1; fixed; PubChem 135398619
- COMT: symbol sa1277; levels 0-1; fixed; UniProt P21964 COMT
- Neutrophil_activation_phenotype: symbol sa1278; levels 0-1
- Tolcapone_drug: symbol sa1281; levels 0-1; fixed; PubChem 4659569
- Entacapone_drug: symbol sa1284; levels 0-1; fixed; PubChem 5281081
- 3,5-Dinitrocatechol_drug: symbol sa1287; levels 0-1; fixed; PubChem 3870203
- Ademetionine_drug: symbol sa1290; levels 0-1; fixed; PubChem 34755
- (3,4-DIHYDROXY-2-NITROPHENYL)(PHENYL)METHANONE_drug: symbol sa1293; levels 0-1; fixed; PubChem 6914595
- 2-Methoxyestradiol_drug: symbol sa1296; levels 0-1; fixed; PubChem 66414
- RAB7A: symbol sa1300; levels 0-1; fixed; UniProt P51149 RAB7A
- RHOA: symbol sa1305; levels 0-1; fixed; UniProt P61586 RHOA
- MPHOSPH10: symbol sa1312; levels 0-1; fixed; UniProt O00566 MPHOSPH10
- CCDC86: symbol sa1315; levels 0-1; fixed; UniProt Q9H6F5 CCDC86
- FOCAD: symbol sa1318; levels 0-1; fixed; UniProt Q5VW36 FOCAD
- EXOSC2: symbol sa1322; levels 0-1; fixed; UniProt Q13868 EXOSC2
- MRPS5: symbol sa1325; levels 0-1; fixed
- MRPS2: symbol sa1328; levels 0-1; fixed; UniProt Q9Y399 MRPS2
- AATF: symbol sa1330; levels 0-1; fixed; UniProt Q9NY61 AATF
- EXOSC3: symbol sa1333; levels 0-1; fixed; UniProt Q9NQT5 EXOSC3
- EXOSC5: symbol sa1335; levels 0-1; fixed; UniProt Q9NQT4 EXOSC5
- SEPSECS: symbol sa1337; levels 0-1; fixed; UniProt Q9HD40 SEPSECS
- Pyridoxal phosphate_simple_molecule: symbol sa1340; levels 0-1; fixed; PubChem 1051
- NOL10: symbol sa1343; levels 0-1; fixed; UniProt Q9BSC4 NOL10
- SRP72: symbol sa1346; levels 0-1; fixed; UniProt O76094 SRP72
- NARS2: symbol sa1349; levels 0-1; fixed; UniProt Q96I59 NARS2
- L-Asparagine_simple_molecule: symbol sa1353; levels 0-1; fixed; PubChem 6267
- EXOSC8: symbol sa1356; levels 0-1; fixed; UniProt Q96B26 EXOSC8
- NGDN: symbol sa1358; levels 0-1; fixed; UniProt Q8NEJ9 NGDN
- MEPCE: symbol sa1361; levels 0-1; fixed; UniProt Q7L2J0 MEPCE
- LARP7: symbol sa1364; levels 0-1; fixed; UniProt Q4G0J3 LARP7
- DDX10: symbol sa1366; levels 0-1; fixed; UniProt Q13206 DDX10
- SRP54: symbol sa1369; levels 0-1; fixed; UniProt P61011 SRP54
- SRP19: symbol sa1372; levels 0-1; fixed; UniProt P09132 SRP19
- Nsp16: symbol sa1374; levels 0-1; fixed; UniProt P0C6X7 rep
- NEMF: symbol sa1376; levels 0-1; fixed; UniProt O60524 NEMF
- Nsp14_cell: symbol sa1378; levels 0-1; fixed; UniProt P0C6X7 rep
- AP2M1: symbol sa1380; levels 0-1; fixed; UniProt Q96CW1 AP2M1
- ERGIC1: symbol sa1383; levels 0-1; fixed; UniProt Q969X5 ERGIC1
- GFER: symbol sa1386; levels 0-1; fixed; UniProt P55789 GFER
- AP2A2: symbol sa1392; levels 0-1; fixed; UniProt O94973 AP2A2
- IMPDH2: symbol sa1395; levels 0-1; fixed; UniProt P12268 IMPDH2
- Mycophenolic acid_drug: symbol sa1398; levels 0-1; PubChem 446541
- Mycophenolate mofetil_drug: symbol sa1401; levels 0-1; fixed; PubChem 5281078
- Mercaptopurine_drug: symbol sa1402; levels 0-1; fixed; PubChem 667490
- Ribavirin_drug: symbol sa1405; levels 0-1; fixed; PubChem 37542
- SIRT5: symbol sa1408; levels 0-1; fixed; UniProt Q9NXA8 SIRT5
- Suramin_drug: symbol sa1412; levels 0-1; fixed; PubChem 5361
- ZNF250: symbol sa1415; levels 0-1; fixed; UniProt P15622 ZNF250
- PEG10: symbol sa1418; levels 0-1; fixed; UniProt Q86TG7 PEG10
- Nsp9_nucleus: symbol sa1424; levels 0-1; fixed; UniProt P0DTD1 rep
- Nsp14_nucleus: symbol sa1426; levels 0-1; fixed; UniProt P0C6X7 rep
- Nsp10_nucleus: symbol sa1429; levels 0-1; fixed; UniProt P0DTD1 rep
- PLG: symbol sa1431; levels 0-1
- PLAT: symbol sa1432; levels 0-1; fixed
- Nafamostat_drug: symbol sa1434; levels 0-1; fixed; PubChem 4413
- favipiravir_drug: symbol sa1435; levels 0-1; fixed; PubChem 492405

Logical rules
- Fibrillincomp_complex: level 1 if a7c94 = 1 and csa8 = 1 and sa1138 = 1 and sa1431 = 1; otherwise 0
   inputs: Nsp9_cell (activates), Fibrillin_complex_human host (csa8) (activates), FBLN5 (activates), PLG (activates)
   PMID 32353859
   PMID:32353859
- Nuclear Pore comp_complex: level 1 if csa10 = 1 and a7c94 = 1; otherwise 0
   inputs: Nuclear Pore_complex (activates), Nsp9_cell (activates)
   PMID 32353859
   PMID:32353859
- MIBcomp_complex: level 1 if sa977 = 1 and sa1135 = 1; otherwise 0
   inputs: MIB1 (activates), DLL1 (activates)
   PMID 21985982
   PMID:21985982, 27510968
- COPS_complex_nucleus (csa41): level 1 if sa1085 = 1 and csa40 = 1; otherwise 0
   inputs: Vpr (activates), COPS_complex_nucleus (csa40) (activates)
   PMID 22190034, PMID 12237292
   PMID:22190034, 12237292
- lipidcomp_complex: level 1 if sa1225 = 1 and sa1222 = 1; otherwise 0
   inputs: SCARB1 (activates), Phosphatidyl serine_simple_molecule (activates)
   PMID 16530182, PMID 16371234, PMID 15791597, PMID 15541376, PMID 14594995
   Pubmed:16530182 Pubmed:16371234 Pubmed:15791597 Pubmed:15541376 Pubmed:14594995
- SAdComp_complex: level 1 if sa1123 = 1 and sa1146 = 1; otherwise 0
   inputs: MAT1A (activates), S-Adenosylmethionine_drug (activates)
   PMID 12631701, PMID 12060674, PMID 11301045, PMID 12660248
   PMID:12631701, 12660248, 12060674, 11301045
- Nuclear Pore_complex: level 1 if csa31 = 1 and csa30 = 1; otherwise 0
   inputs: nup2_complex (activates), nup1_complex (activates)
   PMID 32353859
   PMID:32353859
- EXOCcomp_complex: level 1 if sa1322 = 1 and sa997 = 1 and sa1333 = 1 and sa1335 = 1 and sa1356 = 1; otherwise 0
   inputs: EXOSC2 (activates), Nsp8 (activates), EXOSC3 (activates), EXOSC5 (activates), EXOSC8 (activates)
   PMID 32353859
   Pubmed:32353859
- gtf2f2comp_complex: level 1 if sa1424 = 1 and sa981 = 1; otherwise 0
   inputs: Nsp9_nucleus (activates), GTF2F2 (activates)
   PMID 32353859
   PMID:32353859
- EDN1-homo_complex_cell: level 1 if csa38 = 1 and sa1116 = 1; otherwise 0
   inputs: EDN1-homo_complex_human host (activates), EDNRA (activates)
   PMID 7509919
   PMID:7509919
- mibcomp_complex: level 1 if sa977 = 1 and a7c94 = 1; otherwise 0
   inputs: MIB1 (activates), Nsp9_cell (activates)
   PMID 32353859
   PMID:32353859
- EDN1-homo_complex_human host: level 1 if csa36 = 1; otherwise 0
   inputs: EDN1-homo_complex_nucleus (csa36) (activates)
   PMID 17678888, PMID 11603923, PMID 16741042, PMID 20837776
   PMID:17678888, 11603923, 16741042, 20837776
- znfcomp_complex: level 1 if sa1424 = 1 and sa964 = 1; otherwise 0
   inputs: Nsp9_nucleus (activates), ZNF503 (activates)
   PMID 32353859
   PMID:32353859
- Nsp7812_complex_cell (csa63): level 1 if sa997 = 1 and sa1183 = 1 and sa1184 = 1; otherwise 0
   inputs: Nsp8 (activates), Nsp7 (activates), Nsp12 (activates)
   doi: 10.1101/2020.03.16.993386 doi: 10.1101/2020.03.31.019216
- Nsp7812_complex_cell (csa64): level 1 if (sa1188 = 1 or sa1435 = 1) and csa63 = 1 and sa1189 = 1; otherwise 0
   inputs: Nsp7812_complex_cell (csa63) (activates), RdRpassembled_rna (activates), remdesivir _drug (activates), favipiravir_drug (activates)
   PMID 32405421
   DOI: 10.1126/science.abc1560
- nup1_complex: level 1 if sa1043 = 1 and sa1044 = 1 and sa1042 = 1; otherwise 0
   inputs: NUP54 (activates), NUP58 (activates), NUP62 (activates)
   PMID 12196509
   PMID:12196509
- nup2_complex: level 1 if sa1045 = 1 and sa1046 = 1; otherwise 0
   inputs: NUP214 (activates), NUP88 (activates)
   PMID 9049309
   PMID:9049309
- EDN1-homo_complex_nucleus (csa37): level 1 if sa1077 = 1 and csa36 = 1; otherwise 0
   inputs: BAG6 (activates), EDN1-homo_complex_nucleus (csa36) (activates)
   PMID 16169070
   PMID:16169070
- NEKs_complex: level 1 if sa979 = 1 and sa1067 = 1 and sa1066 = 1; otherwise 0
   inputs: NEK9 (activates), NEK7 (activates), NEK6 (activates)
   PMID 28514442, PMID 26186194, PMID 20873783, PMID 17353931, PMID 12840024, PMID 12101123
   [NEK6] PMID:28514442, 26186194, 20873783, 17353931, 12840024, 12101123 [NEK7] PMID: 12101123, 20562859, 12840024
- gtfrnapoly_complex: level 1 if sa981 = 1 and sa1058 = 1 and sa1000 = 1 and sa1055 = 1 and sa1056 = 1 and sa1057 = 1; otherwise 0
   inputs: GTF2F2 (activates), GTF2B (activates), POLR2A (activates), POLR2B (activates), POLR2E (activates), POLR2G (activates)
   PMID 26344197, PMID 16878124, PMID 8662660, PMID 17643375, PMID 3860504, PMID 11278533
   [GTF2B] PMID:26344197, 16878124, 8662660 [POLR2A] PMID:26344197, 17643375, 3860504 [POLR2B] PMID:26344197, 17643375 [POLR2E] PMID:26344197, 11278533 [POLR2G] PMID:26496610, 17643375
- EDN1-homo_complex_endoplasmic reticulum (csa44): level 1 if csa43 = 1; otherwise 0
   inputs: EDN1-homo_complex_nucleus (csa43) (activates)
   PMID 16713569
   PMID:16713569